Industrial versatility of Gluconobacter oxydans: current applications and future perspectives
The industrial versatility of Gluconobacter oxydans: current applications and future perspectives. Gabrielle Alves Ribeiro da Silva, et al. World J Microbiol Biotechnol. 2022;38(8):134. PMC9187504, F2

Pathway I: reactions IA, IB, IC, ID and IE depict stages of the Reichstein process for vitamin C synthesis. Pathway II: reactions IIA, IIB, IIC and IID depict stages of the two-step fermentation process for vitamin C synthesis. Whenever there is more than one arrow, there is more than one reaction in sequence. Adapted from (Yang and Xu )
